Organism: Homo sapiens
Source: DisGeNet, disease

Members (7):
1. ERCC6, HMX1, MFRP, PITX3, PRSS56, STRA6, TMEM98

Category: Microphthalmos